Organism: Chelativorans sp. (strain BNC1)

Sub-pathway: (R)-pantoate from 3-methyl-2-oxobutanoate
Step 1 of 2: 3-methyl-2-oxobutanoate hydroxymethyltransferase, gene panB (Meso_2559), UniProt Q11F82, EC 2.1.2.11
  (6R)-5,10-methylene-5,6,7,8-tetrahydrofolate + 3-methyl-2-oxobutanoate + H2O = 2-dehydropantoate + (6S)-5,6,7,8-tetrahydrofolate [RHEA:11824]
  Cofactors: Mg(2+)
  Location: Cytoplasm
  Evidence for the pathway: by sequence model

Sub-pathway: (R)-pantothenate from (R)-pantoate and beta-alanine
Step 1 of 1: Pantothenate synthetase, gene panC (Meso_2560), UniProt Q11F81, EC 6.3.2.1
  (R)-pantoate + beta-alanine + ATP = (R)-pantothenate + AMP + diphosphate + H(+) [RHEA:10912]
  Location: Cytoplasm
  Function: Catalyzes the condensation of pantoate with beta-alanine in an ATP-dependent reaction via a pantoyl-adenylate intermediate.
  Evidence for the pathway: by sequence model

Pathway: (R)-pantothenate biosynthesis (cofactor biosynthesis) in Chelativorans sp. (strain BNC1).
